MNXR96642: Ceramide 3 synthase 24C

Reaction: Ceramide 2 Phytosphingosinen C240 + O2 + NADPH = Ceramide 3 Phytosphingosinen C240OH + NADP(+) + H2O
Not balanced or not checked.
Compounds:
- Ceramide 2 Phytosphingosinen C240 (MNXM2988; biggM:cer2_24)
- O2 (MNXM735438; chebi:15379), O2, charge 0, SMILES O=O
- NADPH (MNXM738702; chebi:57783), C21H26N7O17P3, charge -4, SMILES NC(=O)C1=CN([C@@H]2O[C@H](COP(=O)([O-])OP(=O)([O-])OC[C@H]3O[C@@H](N4C=NC5=C4N=CN=C5N)[C@H](OP(=O)([O-])[O-])[C@@H]3O)[C@@H](O)[C@H]2O)C=CC1
- Ceramide 3 Phytosphingosinen C240OH (MNXM5080; biggM:cer3_24)
- NADP(+) (MNXM5; chebi:58349), C21H25N7O17P3, charge -3, SMILES NC(=O)C1=CC=C[N+]([C@@H]2O[C@H](COP(=O)([O-])OP(=O)([O-])OC[C@H]3O[C@@H](N4C=NC5=C4N=CN=C5N)[C@H](OP(=O)([O-])[O-])[C@@H]3O)[C@@H](O)[C@H]2O)=C1
- H2O (WATER; mnx:WATER), H2O, charge 0, SMILES [H]O[H]

The same reaction in each source database:
- BiGG CERS324 (Ceramide 3 synthase 24C): H2O H2O + Nicotinamide adenine dinucleotide phosphate + Ceramide 3  Phytosphingosinen C240OH  C42H85NO5 = H+ + Nicotinamide adenine dinucleotide phosphate - reduced + O2 O2 + Ceramide 2  Phytosphingosinen C240  C42H85NO4
